Pathway figure: TNFR1-elicited signaling pathways []
Paper: Involvement of Programmed Cell Death in Neurotoxicity of Metallic Nanoparticles: Recent Advances and Future Perspectives. Bin Song, et al. Nanoscale Res Lett. 2016;11:484. PMC5095106, F3
Candidate Homo sapiens genes, from OCR of the figure and alias matching: TNF, NOX1, RFK, TRAF2, TRADD, CYLD, USP21, FADD
Candidate Mus musculus genes, from OCR of the figure and alias matching: Tnf, Nox1, Rfk, Rf, Traf2, Tradd, Cyld, Usp21, Fadd

Caption: TNFR1-elicited signaling pathways []. a On tumor necrosis factor (TNF) binding, TNF receptor 1 (TNFR1) undergoes a conformational change, allowing for the intracellular assembly of the so-called TNFR complex I, which includes TNF receptor-associated death domain (TRADD), receptor-interacting protein 1 (RIP1; also known as RIPK1), cellular inhibitor of apoptosis proteins (cIAPs), TNF receptor-associated factor 2 (TRAF2) and TRAF5. On cIAP-mediated Lys63-ubiquitylation, RIP1 can serve as a scaffold for the recruitment of transforming growth factor-β activated kinase 1 (TAK1) and TAK1-binding protein 2 (TAB2) and TAB3, which initiate the canonical nuclear factor-κB (NF-κB) activation pathway. Riboflavin kinase (RFK) physically bridges the TNFR1 death domain to p22phox (also known as CYBA), the common subunit of multiple NADPH oxidases, including NADPH oxidase 1 (NOX1), which also contributes to TNFα-induced necroptosis by generating reactive oxygen species (ROS). Conversely, on deubiquitylation by cylindromatosis (CYLD; and perhaps also by A20 (also known as TNFAIP3), cezanne (also known as OTUD7B) or ubiquitin-specific peptidase 21 (USP21)), RIP1 exerts lethal functions, which can be executed by two distinct types of cell death. b The internalization of TNFR1 is accompanied by a change in its binding partners that leads to the cytosolic assembly of TNFR complex II, which often (but not invariably) contains TRADD, FAS-associated protein with a death domain (FADD), caspase-8, RIP1, and RIP3 (also known as RIPK3). Normally, caspase-8 triggers apoptosis by activating the classical caspase cascade. It also cleaves, and hence inactivates, RIP1 and RIP3. c If caspase-8 is blocked by pharmacological or genetic interventions, RIP1 and RIP3 become phosphorylated (perhaps by an unidentified kinase) and engage the effector mechanisms of necroptosis. FAD flavin adenine nucleotide, FMN flavin mononucleotide
